endo-cleaving rubber dioxygenase
EC 1.13.11.87
Class: Oxidoreductases > Acting on single donors with incorporation of molecular oxygen (oxygenases) > With incorporation of two atoms of oxygen
Systematic name: cis-1,4-polyisoprene:oxygen dioxygenase (endo-cleaving)
Also called: latex clearing protein; lcp (gene name); roxB (gene name)

## Reaction
  Cleavage of cis-1,4-polyisoprene polymers into a mixture of compounds, including a C20 compound ((4Z,8Z,12Z,16Z,20Z,24Z)-4,8,12,16,20,24-hexamethyl-28-oxononacosa-4,8,12,16,20,24-hexaenal), a C25 compound ((4Z,8Z,12Z,16Z,20Z)-4,8,12,16,20-pentamethyl-24-oxopentacosa-4,8,12,16,20-pentaenal), a C30 compound ((4Z,8Z,12Z,16Z)-4,8,12,16-tetramethyl-20-oxohenicosa-4,8,12,16-tetraenal), and larger isoprenologes such as C35, C40, C45, and higher analogues.

## Comment
  The enzyme catalyses the cleavage of the double bonds in natural and synthetic rubber, producing a mixture of C20, C25, C30, and higher oligo-isoprenoids with ketone and aldehyde groups at their ends. Two unrelated bacterial enzymes are known to possess this activity - the enzyme from Streptomyces sp. K30 (Lcp) contains a b-type cytochrome, while the enzyme from Xanthomonas sp. 35Y, (RoxB) contains two c-type cytochromes. Both enzymes attack the substrate at random locations, and are not able to cleave the C35 or smaller products into shorter fragments.

## Orthologs
  endo-cleaving rubber dioxygenase (roxB, K23118)
  endo-cleaving rubber dioxygenase (lcp, K23117)

## History
  EC 1.13.11.87 created 2018

## References
  Tsuchii A and Takeda K. Rubber-degrading enzyme from a bacterial culture. Appl Environ Microbiol 56:269-74 (1990) PMID:16348100
  Jendrossek D and Reinhardt S. Sequence analysis of a gene product synthesized by Xanthomonas sp. during growth  on natural rubber latex. FEMS Microbiol Lett 224:61-5 (2003) PMID:12855168
  Braaz R et al. Novel type of heme-dependent oxygenase catalyzes oxidative cleavage of rubber (poly-cis-1,4-isoprene). Appl Environ Microbiol 70:7388-95 (2004) PMID:15574940
  Braaz R et al. Heme-dependent rubber oxygenase RoxA of Xanthomonas sp. cleaves the carbon backbone of poly(cis-1,4-Isoprene) by a dioxygenase mechanism. Appl Environ Microbiol 71:2473-8 (2005) PMID:15870336
  Seidel J et al. Structure of the processive rubber oxygenase RoxA from Xanthomonas sp. Proc Natl Acad Sci U S A 110:13833-8 (2013) PMID:23922395
  Birke J and Jendrossek D. Rubber oxygenase and latex clearing protein cleave rubber to different products and use different cleavage mechanisms. Appl Environ Microbiol 80:5012-20 (2014) PMID:24907333
  Birke J et al. RoxB Is a Novel Type of Rubber Oxygenase That Combines Properties of Rubber Oxygenase RoxA and Latex Clearing Protein (Lcp). Appl Environ Microbiol 83:e00721-17 (2017) PMID:28500046
